TM9SF4
Organism: Homo sapiens
Identifier: Q92544
Protein name: Transmembrane 9 superfamily member 4

Regulation collected from pathway and interaction resources:
- HIF1A (Hypoxia-inducible factor 1-alpha) represses transcription of TM9SF4 [SIGNOR; PMID 25961573]

Intercellular roles and location: cell surface, intracellular, transmembrane